Organism: Bos taurus
Source: PhosphoSitePlus regulatory sites

Modified sites with a known effect (1):
- L309 methylation: RRTPDYFl_______ | function: enzymatic activity, induced | PMID 26569399

Protein: PPP2CA (protein phosphatase 2 catalytic subunit alpha)
Protein type: EC 3.1.3.16; Motility/polarity/chemotaxis; PHOSPHATASE; Protein phosphatase, Ser/Thr (non-receptor)
UniProt: P67774
